Data on one enzyme class from the literature (BRENDA)
Reaction: 2 S-adenosyl-L-methionine + C30 botryococcene = 2 S-adenosyl-L-homocysteine + 3,20-dimethyl-1,2,21,22-tetradehydro-2,3,20,21-tetrahydrobotryococcene

Natural substrates and products:
- 2 S-adenosyl-L-methionine + C30 botryococcene => 2 S-adenosyl-L-homocysteine + 3,20-dimethyl-1,2,21,22-tetradehydro-2,3,20,21-tetrahydrobotryococcene (overall reaction); Botryococcus braunii [Niehaus 2012]
- S-adenosyl-L-methionine + 20-methyl-21,22-didehydro-20,21-dihydrobotryococcene -> S-adenosyl-L-homocysteine + 3,20-dimethyl-1,2,21,22-tetradehydro-2,3,20,21-tetrahydrobotryococcene; Botryococcus braunii [Niehaus 2012]
- S-adenosyl-L-methionine + 3-methyl-1,2-didehydro-2,3-dihydrobotryococcene -> S-adenosyl-L-homocysteine + 3,20-dimethyl-1,2,21,22-tetradehydro-2,3,20,21-tetrahydrobotryococcene; Botryococcus braunii [Niehaus 2012]
- S-adenosyl-L-methionine + C30 botryococcene -> S-adenosyl-L-homocysteine + 20-methyl-21,22-didehydro-20,21-dihydrobotryococcene; Botryococcus braunii [Niehaus 2012]
- S-adenosyl-L-methionine + C30 botryococcene -> S-adenosyl-L-homocysteine + 3-methyl-1,2-didehydro-2,3-dihydrobotryococcene; Botryococcus braunii [Niehaus 2012]

Substrates and products:
- mono- and dimethylated products with terminal carbons C-22/C-20 as the atomic acceptor sites for the methyl additions to botryococcene, NMR analysis, overview. TMT-3 shows only low activity with squalene; Botryococcus braunii [Niehaus 2012]

Cofactors:
- S-adenosyl-L-methionine; Botryococcus braunii [Niehaus 2012]

KM:
- Michaelis-Menten enzyme kinetics for TMT-3; Botryococcus braunii [Niehaus 2012]

Specific activity:
- 7.25 µmol/min/mg (recombinant enzyme, pH 7.5, 37°C); Botryococcus braunii [Niehaus 2012]

Function:
- metabolism (TMT-3 shows a striking preference for botryococcene as its methyl acceptor substrate); Botryococcus braunii [Niehaus 2012]

Localisation:
- membrane; Botryococcus braunii [Niehaus 2012]

pH optimum:
- 7.5 (assay at); Botryococcus braunii [Niehaus 2012]

Temperature optimum:
- 37 °C (assay at); Botryococcus braunii [Niehaus 2012]

Cloning:
- overexpression of TMT-3 in Saccharomyces cerevisiae microsomes leading to mono- and dimethylated products, co-expression of various TMT and SMT-like genes in Saccharomyces cerevisiae strain TN-7; Botryococcus braunii [Niehaus 2012]

Enzyme: EC 2.1.1.263: botryococcene C-methyltransferase.
Class: Transferases > Transferring one-carbon groups > Methyltransferases
Synonyms: TMT-3, triterpene methyltransferase-3
MetaCyc pathways: botryococcenes and methylated squalene biosynthesis
Protein:
- Botryococcus braunii, Botryococcus braunii race B [Niehaus 2012]
Names used:
- TMT-3; Botryococcus braunii [Niehaus 2012]
- triterpene methyltransferase-3; Botryococcus braunii [Niehaus 2012]

References:
[Niehaus 2012] Niehaus, T.D.; Kinison, S.; Okada, S.; Yeo, Y.S.; Bell, S.A.; Cui, P.; Devarenne, T.P.; Chappell, J. Functional identification of triterpene methyltransferases from Botryococcus braunii race B (2012), J. Biol. Chem., 287, 8163-8173.